Organism: Homo sapiens
Source: CORUM
Cell line: HEK293T cells; Jurkat cells
Purification: coimmunoprecipitation; molecular sieving
Reference: PMID 21455180

Subunits (3):
- RBCK1 (RANBP2-type and C3HC4-type zinc finger containing 1): RanBP-type and C3HC4-type zinc finger-containing protein 1
- RNF31 (ring finger protein 31): E3 ubiquitin-protein ligase RNF31
- SHARPIN (SHANK associated RH domain interactor): Sharpin

Complex: LUBAC complex
LUBAC complex binds to NEMO (IKBKG ) in the IKK complex, and assembles linear polyubiquitin chains (so-called M1-linked ubiquitin chains) on NEMO. The activated IKK complex subsequently induces the degradation of NFKBIA resulting in activation of NF-kappaB complex. (PMID:26670046). Recruitment of the LUBAC complex to the TNFR1 signaling complex (complex-I) enables full gene-activation whilst preventing cell death (PMID: 20005846)
Synonyms: SHARPIN-HOIL1L-HOIP complex; Linear ubiquitin chain assembly complex; Ubiquitin ligase E3 LUBAC
Functions: regulation of proteasomal ubiquitin-dependent protein catabolic process; regulation of RIG-I signaling pathway; regulation of programmed cell death; regulation of canonical NF-kappaB signal transduction; innate immune response; regulation of inflammatory response; protein linear polyubiquitination
Disease: Null mutations in the Sharpin gene are responsible for chronic proliferative dermatitis in mice.
